Relations of Saccharomyces cerevisiae HEM1 in KEGG, through Pathway Commons
These relations were computed from reaction records, so a cited paper may support only one of the underlying steps.

HEM1 catalyses a step that follows the step catalysed by HMG1.
HEM1 catalyses a step that precedes the step catalysed by HMG1.